Sodium Hydroxide
organism not stated, Comparative Toxicogenomics Database, MeSH D012972

Effects on cell and tissue processes:
- Sodium Hydroxide results in increased hyaluronan metabolic process (PMID 25053413)
- [Sodium Hydroxide results in increased hyaluronan metabolic process] which results in decreased acetylation of Hyaluronic Acid (PMID 25053413)
